Regulon: Purine regulon
Species: Lactobacillus brevis ATCC 367
Database: RegPrecise 3
Biological process: Purine metabolism
Effector: Adenine; Guanine
Regulator family: RF00167
Regulog: Purine - Lactobacillaceae
Regulator type: RNA regulatory element
Size: 1 genes in 1 operons
Method: comparative genomics reconstruction; positions are relative to the first gene's start codon

Regulated operons:
- pbuX. Element: AATTAAAATAAGTGA... at -226 (score 67.6). Genes: pbuX (LVIS_1838): Xanthine/uracil permease.
